Causal activity model. Organism: Mus musculus.

1. activity of Nppc [direct assay: PMID 22987720]
   occurs in: granulosa cell [PMID 22987720]
   part of: cellular response to glycoprotein [PMID 22987720]
2. activity of Npr2 [mutant phenotype: PMID 22987720]
   part of: meiotic cell cycle process involved in oocyte maturation [PMID 22987720]
3. activity of Npr2 [mutant phenotype: PMID 22987720]
   part of: epidermal growth factor receptor signaling pathway [PMID 22987720]
4. activity of Npr2 [direct assay: PMID 22987720]
   occurs in: granulosa cell [PMID 22987720]
5. activity of Nppc [direct assay: PMID 22987720]
   occurs in: granulosa cell [PMID 22987720]
6. activity of Npr2 [mutant phenotype: PMID 22987720]
   part of: activation of meiosis involved in egg activation [PMID 22987720]

Gene products: Nppc, Npr2

Model: Npr2 mouse PMID:22987720